Pathway figure: Schematic representation of a proposed model of the TBS pathway interaction with PET
Paper: The function of PROTOPORPHYRINOGEN IX OXIDASE in chlorophyll biosynthesis requires oxidised plastoquinone in Chlamydomonas reinhardtii. Pawel Brzezowski, et al. Commun Biol. 2019;2:159. PMC6499784, F4
Candidate Homo sapiens genes, from OCR of the figure and alias matching: GTS, FECH, MT-CYB, PC

Caption: Schematic representation of a proposed model of the TBS pathway interaction with PET. In normally functioning PET, electrons derived from water are subsequently transferred from photosystem II (PSII) to plastoquinone (PQ) generating its reduced form, plastoquinol (PQH2). PQH2 is then oxidised by transferring the electrons to cyt b6f and by PTOX2. In the ptox2 petB mutant, the PQ pool is almost completely reduced, as depicted by the greater PQH2 oval (PQ«PQH2). In such conditions, PPX cannot transfer the electrons derived from Protogen to PQ. FAD cofactor present in PPX is proposed to mediate in electron transfer from PPX to PQ. Thus, lack of the oxidised plastoquinone (PQ) leads to a dysfunction or a complete blockage of the PPX function. This in turn prevents synthesis of Proto in a controlled fashion. Subsequently, Protogen is unspecifically oxidised in the chloroplast and after sequestration in the cytosol, leading to the formation of Proto, which is inaccessible for MgCh and FeCh. Ultimately, accumulating Proto leaks out of the chloroplast and outside of the cell, which is observed as the brownish precipitate in the media. However, a small portion of the Proto formed in the chloroplast may be still available for the enzymes subsequently leading to biosynthesis of chlorophyll and heme
